A pathway curated in 1 organisms.

Members:
- Glutamate N-acetyltransferase Oat2 (EC 2.3.1.35), 1 protein: N(2)-acetyl-L-ornithine + L-glutamate = N-acetyl-L-glutamate + L-ornithine

Sub-pathway: clavulanate from D-glyceraldehyde 3-phosphate and L-arginine
Step 2 of 8:
- Carboxyethyl-arginine beta-lactam-synthase (EC 6.3.3.4), 1 protein: N(2)-(2-carboxyethyl)-L-arginine + ATP = deoxyamidinoproclavaminate + AMP + diphosphate + H(+)
Step 3 of 8:
- Clavaminate synthase 1 (EC 1.14.11.21), 1 protein: deoxyamidinoproclavaminate + 2-oxoglutarate + O2 = amidinoproclavaminate + succinate + CO2; proclavaminate + 2-oxoglutarate + O2 = dihydroclavaminate + succinate + CO2 + H2O; dihydroclavaminate + 2-oxoglutarate + O2 = clavaminate + succinate + CO2 + H2O
- Clavaminate synthase 2 (EC 1.14.11.21), 1 protein: deoxyamidinoproclavaminate + 2-oxoglutarate + O2 = amidinoproclavaminate + succinate + CO2; proclavaminate + 2-oxoglutarate + O2 = dihydroclavaminate + succinate + CO2 + H2O; dihydroclavaminate + 2-oxoglutarate + O2 = clavaminate + succinate + CO2 + H2O
Step 4 of 8:
- Proclavaminate amidinohydrolase (EC 3.5.3.22), 1 protein: amidinoproclavaminate + H2O = proclavaminate + urea
Step 5 of 8:
- Clavaminate synthase 1 (EC 1.14.11.21), 1 protein: deoxyamidinoproclavaminate + 2-oxoglutarate + O2 = amidinoproclavaminate + succinate + CO2; proclavaminate + 2-oxoglutarate + O2 = dihydroclavaminate + succinate + CO2 + H2O; dihydroclavaminate + 2-oxoglutarate + O2 = clavaminate + succinate + CO2 + H2O
- Clavaminate synthase 2 (EC 1.14.11.21), 1 protein: deoxyamidinoproclavaminate + 2-oxoglutarate + O2 = amidinoproclavaminate + succinate + CO2; proclavaminate + 2-oxoglutarate + O2 = dihydroclavaminate + succinate + CO2 + H2O; dihydroclavaminate + 2-oxoglutarate + O2 = clavaminate + succinate + CO2 + H2O
Step 6 of 8:
- Clavaminate synthase 1 (EC 1.14.11.21), 1 protein: deoxyamidinoproclavaminate + 2-oxoglutarate + O2 = amidinoproclavaminate + succinate + CO2; proclavaminate + 2-oxoglutarate + O2 = dihydroclavaminate + succinate + CO2 + H2O; dihydroclavaminate + 2-oxoglutarate + O2 = clavaminate + succinate + CO2 + H2O
- Clavaminate synthase 2 (EC 1.14.11.21), 1 protein: deoxyamidinoproclavaminate + 2-oxoglutarate + O2 = amidinoproclavaminate + succinate + CO2; proclavaminate + 2-oxoglutarate + O2 = dihydroclavaminate + succinate + CO2 + H2O; dihydroclavaminate + 2-oxoglutarate + O2 = clavaminate + succinate + CO2 + H2O

Pathway: clavulanate biosynthesis (antibiotic biosynthesis).
